Pathway figure: Nutrient sensing and stress in the serine pathway
Paper: Nutrient stress revamps cancer cell metabolism. Jorge Moscat, et al. Cell Res. 2015 May;25(5):537-538. PMC4423079, F1
Text mining of the figure suggests these Homo sapiens genes: PKM, EIF2AK4, MYC, ATF4
